A KEGG reference pathway (all organisms)

Orthologs on the map
  Enterovirus RNA-directed RNA polymerase (K00985) [EC 2.7.7.48]
  Enterovirus protein 2C (K01516) [EC 3.6.1.15]
  Influenza A virus hemagglutinin (HA, K19251)
  HIV protein Tat (tat, K19258)
  Deltaretrovirus envelope glycoprotein gp62 (env, K19259)
  HIV envelope glycoprotein gp160 (env, gp160, K19287)
  Alphavirus structral polyprotein (p130, K19288)
  Hepatitis C virus polyprotein (HCVgp1, K19358)
  Morbillivirus RNA-directed RNA polymerase L (L, K19376) [EC 2.7.7.48, 3.6.1.-, 2.7.7.88, 2.1.1.375]
  Morbillivirus phosphoprotein (P, P/V/C, K19377)
  Morbillivirus hemagglutinin glycoprotein (H, K19378)
  Morbillivirus fusion glycoprotein F0 (F, K19379)
  Morbillivirus nucleoprotein (N, K19380)
  Morbillivirus matrix protein (M, K19381)
  Influenza virus polymerase basic protein 2 (PB2, K19388)
  Influenza virus RNA-directed RNA polymerase catalytic subunit (PB1, K19389) [EC 2.7.7.48]
  Influenza virus polymerase acidic protein (PA, K19390)
  Influenza virus nucleoprotein (NP, K19391)
  Influenza A/B virus neuraminidase (NA, K19392) [EC 3.2.1.18]
  Influenza A/B virus matrix protein 1 (M1, K19393)
  Influenza A virus matrix protein 2 (M2, K19394)
  Influenza A virus nuclear export protein (NEP, NS2, K19395)
  Influenza A virus non-structural protein 1 (NS1, K19396)
  Influenza A virus protein PB1-F2 (PB1F2, K19397)
  Hepadnaviridae DNA polymerase / reverse transcriptase / ribonuclease H (P, K21037) [EC 2.7.7.7, 2.7.7.49, 3.1.26.4]
  Orthohepadnavirus protein X (X, K21854)
  Deltaretrovirus protein Tax-1 (tax, K21857)
  HIV virus protein R (vpr, K22202)
  Hepatitis C virus core protein (Core, K22271)
  Hepatitis C virus envelope glycoprotein E2 (K22272)
  Hepatitis C virus serine protease / helicase NS3 (NS3, K22273) [EC 3.4.21.98, 3.6.1.15, 5.6.2.6]
  Hepatitis C virus non-structural protein 4A (NS4A, K22274)
  Hepatitis C virus non-structural protein 5A (NS5A, K22275)
  Hepatitis C virus RNA-dependent RNA polymerase (NS5B, K22472) [EC 2.7.7.48]
  Hepatitis C virus non-structural protein 2 (NS2, K22497) [EC 3.4.22.-]
  Hepatitis C virus non-structural protein 4B (NS4B, K22498)
  HIV protease (PR, K22599) [EC 3.4.23.16, 3.4.23.47]
  HIV-1 protein Vpu (vpu, K22890)
  HIV protein Nef (nef, K22891)
  HIV virion infectivity factor (vif, K22892)
  HIV Gag or Gag-Pol polyprotein (gag, gag-pol, K22951)
  Deltaretrovirus gag polyprotein (gag, K23017)
  HTLV-1 rex polyprotein (rex, K23018)
  HTLV-1 accessory protein p30II (p30II, K23068)
  HTLV-1 accessory protein p12I (p12I, K23069)
  HTLV-1 accessory protein p13 (p13, K23070)
  HTLV-1 basic zipper factor (HBZ, K23071)
  Orthohepadnavirus large envelope protein (S, K23128)
  Orthohepadnavirus capsid protein (C, K23129)
  Deltaretrovirus gag-pro-pol polyprotein (gag-pro-pol, K23454)
  SARS coronavirus nucleocapsid protein (N, K24106)
  Coronaviridae replicase polyprotein 1ab (pp1ab, K24149)
  SARS coronavirus membrane protein (M, K24150)
  SARS coronavirus envelope small membrane protein (E, K24151)
  SARS coronavirus spike glycoprotein (S, K24152)
  HIV envelope glycoprotein gp120 (gp120, K24266)
  Old World arenavirus glycoprotein (GPC, K24320)
  MERS coronavirus spike glycoprotein (S, K24324)
  Ebolavirus envelope glycoprotein (GP, K24534)
  SARS coronavirus accessory protein 3a (3a, K24579)
  SARS coronavirus accessory protein 6 (K24580)
  SARS coronavirus accessory protein 7a (7a, K24581)
  SARS coronavirus accessory protein 7b (7b, K24582)
  SARS coronavirus accessory protein 8 (K24583)
  SARS coronavirus accessory protein 10 (K24584)
  HIV transmembrane fusion protein gp41 (gp41, K24801)
  HIV-1 reverse transcriptase / ribonuclease H (RT, K24802) [EC 2.7.7.49, 2.7.7.7, 3.1.26.13]
  HIV-1 integrase (IN, K24803)
  Hepatitis C virus envelope glycoprotein E1 (K24861)
  HTLV envelope surface glycoprotein gp46 (gp46, K24862)
  HTLV envelope transmembrane protein gp21 (gp21, K24863)
  SARS coronavirus spike protein S1 (S1, K25001)
  SARS coronavirus spike protein S2 (S2, K25002)
  SARS coronavirus host translation inhibitor nsp1 (nsp1, K25011)
  SARS coronavirus non-structural protein 2 (nsp2, K25012)
  SARS coronavirus non-structural protein 3 (nsp3, K25013) [EC 3.4.19.12]
  SARS coronavirus non-structural protein 4 (nsp4, K25014)
  SARS coronavirus 3C-like proteinase (nsp5, K25015) [EC 3.4.22.69]
  SARS coronavirus non-structural protein 6 (nsp6, K25016)
  SARS coronavirus non-structural protein 7 (nsp7, K25017)
  SARS coronavirus non-structural protein 8 (nsp8, K25018)
  SARS coronavirus non-structural protein 9 (nsp9, K25019)
  SARS coronavirus non-structural protein 10 (nsp10, K25020)
  Coronaviridae RNA-directed RNA polymerase (nsp12, K25021) [EC 2.7.7.48]
  SARS coronavirus helicase (nsp13, K25022) [EC 5.6.2.5]
  SARS coronavirus proofreading exoribonuclease (nsp14, K25023) [EC 3.1.13.-]
  SARS coronavirus uridylate-specific endoribonuclease (nsp15, K25024)
  SARS coronavirus 2'-O-methyltransferase (nsp16, K25025) [EC 2.1.1.-]
  HTLV-1 matrix protein (MA, K25051)
  HTLV-1 capsid protein (CA, K25052)
  HTLV-1 nucleocapsid protein (NC, K25053)
  HTLV-1 protease (PR, K25054) [EC 3.4.23.-]
  HTLV-1 reverse transcriptase / ribonuclease H (RT, K25055) [EC 2.7.7.49, 2.7.7.7, 3.1.26.4]
  HTLV-1 integrase (IN, K25056)
  Old World arenavirus glycoprotein GP1 (GP1, K25125)
  Alphavirus spike glycoprotein E2 (K25126)
  Enterovirus C capsid protein VP1 (VP1, K25127)
  Influenza A virus protein PA-X (PA-X, K25146)
  Influenza A virus hemagglutinin HA1 chain (HA1, K25160)
  Influenza A virus hemagglutinin HA2 chain (HA2, K25161)
  Enterovirus genome polyprotein (gp1, K25281)
  Enterovirus protease 2A (K25293) [EC 3.4.22.29]
  Enterovirus protein 2B (K25294)
  Enterovirus protein 3AB (K25295)
  Enterovirus protein 3A (K25296)
  Enterovirus viral protein genome-linked (K25297)
  Enterovirus protein 3CD (K25298)
  Enterovirus protease 3C (K25299) [EC 3.4.22.28]
  Alphavirus polyprotein P1234 (gp1, K25300)
  Mammarenavirus nucleoprotein (N, K25301) [EC 3.1.13.-]
  Mammarenavirus RING finger protein Z (Z, K25302)
  Mammarenavirus RNA-directed RNA polymerase L (L, K25303) [EC 2.7.7.48, 3.1.-.-]
  HIV capsid protein (CA, K25306)
  Mammarenavirus glycoprotein GP2 (GP2, K25319)
  Ebolavirus RNA-directed RNA polymerase L (L, K25333) [EC 2.7.7.48, 2.7.7.88, 3.6.1.-, 2.1.1.-]
  Ebolavirus polymerase cofactor VP35 (VP35, K25334)
  Ebolavirus nucleoprotein (NP, K25335)
  Alphavirus spike glycoprotein E1 (K25804)
  Enterovirus capsid protein VP0 (VP0, K25928)

This pathway is Viral genome structure.
KEGG reference pathway map03230
Class: Genetic Information Processing > Information processing in viruses

References
  de Oliveira T et al. Variability at human immunodeficiency virus type 1 subtype C protease cleavage sites: an indication of viral fitness? J Virol 77:9422-30 (2003) doi:10.1128/jvi.77.17.9422-9430.2003
  Hayes AM et al. Tat RNA silencing suppressor activity contributes to perturbation of lymphocyte miRNA by HIV-1. Retrovirology 8:36 (2011) doi:10.1186/1742-4690-8-36
  Zhang LL et al. Human T-cell lymphotropic virus type 1 and its oncogenesis. Acta Pharmacol Sin 38:1093-1103 (2017) doi:10.1038/aps.2017.17
  Al-Sadeq DW et al. Hepatitis B Virus Molecular Epidemiology, Host-Virus Interaction, Coinfection, and Laboratory Diagnosis in the MENA Region: An Update. Pathogens 8:63 (2019) doi:10.3390/pathogens8020063
  Tellinghuisen TL et al. Studying hepatitis C virus: making the best of a bad virus. J Virol 81:8853-67 (2007) doi:10.1128/JVI.00753-07
  Alanagreh L et al. The Human Coronavirus Disease COVID-19: Its Origin, Characteristics, and Insights into Potential Drugs and Its Mechanisms. Pathogens 9:331 (2020) doi:10.3390/pathogens9050331
  Polycarpou A et al. Rationale for targeting complement in COVID-19. EMBO Mol Med 12:e12642 (2020) doi:10.15252/emmm.202012642
  Krishnamoorthy S et al. SARS-CoV, MERS-CoV, and 2019-nCoV viruses: an overview of origin, evolution, and genetic variations. Virusdisease 1-13 (2020) doi:10.1007/s13337-020-00632-9
  Singh RK et al. Ebola virus - epidemiology, diagnosis, and control: threat to humans, lessons learnt, and preparedness plans - an update on its 40 year's journey. Vet Q 37:98-135 (2017) doi:10.1080/01652176.2017.1309474
  Bankamp B et al. Genetic characterization of measles vaccine strains. J Infect Dis 204 Suppl 1:S533-48 (2011) doi:10.1093/infdis/jir097
  PubMed ids linked to this entry: 12915557, 17522203, 21569500, 21666210, 28317453, 28392570, 31083509, 32365466, 32559343, 33102628
